Type: protein
Organism: Homo sapiens

Targets:
[this protein] up-regulates SMURF2 by binding. PMID 18448069
[this protein] up-regulates the activity of SMURF2 by binding. PMID 18448069
[this protein] is a component of Multiaminoacyl-tRNA synthetase (complex). PMID 32644155

Regulator: AIMP1
Identifier: Q12904
Protein name: Aminoacyl tRNA synthase complex-interacting multifunctional protein 1